MNXR199970: toluene 4-monooxygenase

Reaction: NADH (MNXM10) + naphthalene (MNXM1363334) + H(+) (MNXM1) + O2 (MNXM735438) = 1-naphthol (MNXM4238) + NAD(+) (MNXM8) + H2O (WATER)
Mass and charge balanced.
Compounds:
- NADH (MNXM10; chebi:57945), C21H27N7O14P2, charge -2, SMILES NC(=O)C1=CN([C@@H]2O[C@H](COP(=O)([O-])OP(=O)([O-])OC[C@H]3O[C@@H](N4C=NC5=C4N=CN=C5N)[C@H](O)[C@@H]3O)[C@@H](O)[C@H]2O)C=CC1
- naphthalene (MNXM1363334; chebi:16482), C10H8, charge 0, SMILES C1=CC=C2C=CC=CC2=C1
- H(+) (MNXM1; mnx:PROTON), H, charge 1, SMILES [H+]
- O2 (MNXM735438; chebi:15379), O2, charge 0, SMILES O=O
- 1-naphthol (MNXM4238; chebi:10319), C10H8O, charge 0, SMILES OC1=C2C=CC=CC2=CC=C1
- NAD(+) (MNXM8; chebi:57540), C21H26N7O14P2, charge -1, SMILES NC(=O)C1=CC=C[N+]([C@@H]2O[C@H](COP(=O)([O-])OP(=O)([O-])OC[C@H]3O[C@@H](N4C=NC5=C4N=CN=C5N)[C@H](O)[C@@H]3O)[C@@H](O)[C@H]2O)=C1
- H2O (WATER; mnx:WATER), H2O, charge 0, SMILES [H]O[H]
EC numbers: 1.14.13.236 (toluene 4-monooxygenase)

The same reaction in each source database:
- MetaCyc RXN-23322: naphthalene + dioxygen + NADH + H+ => 1-naphthol + H2O + NAD+
